RHEA:55000: glucuronosyl-N-acetylgalactosaminyl-proteoglycan 4-beta-N-acetylgalactosaminyltransferase

Enzyme classification: EC 2.4.1.175, glucuronosyl-N-acetylgalactosaminyl-proteoglycan 4-beta-N-acetylgalactosaminyltransferase
Equation: 3-O-{beta-D-GlcA-(1->3)-[beta-D-GalNAc-(1->4)-beta-D-GlcA-(1->3)](n)-beta-D-GalNAc-(1->4)-beta-D-GlcA-(1->3)-beta-D-Gal-(1->3)-beta-D-Gal-(1->4)-beta-D-Xyl}-L-seryl-[protein] + UDP-N-acetyl-alpha-D-galactosamine = 3-O-{[beta-D-GalNAc-(1->4)-beta-D-GlcA-(1->3)](n+1)-beta-D-GalNAc-(1->4)-beta-D-GlcA-(1->3)-beta-D-Gal-(1->3)-beta-D-Gal-(1->4)-beta-D-Xyl}-L-seryl-[protein] + UDP + H(+)
Participants:
- 3-O-{beta-D-GlcA-(1->3)-[beta-D-GalNAc-(1->4)-beta-D-GlcA-(1->3)](n)-beta-D-GalNAc-(1->4)-beta-D-GlcA-(1->3)-beta-D-Gal-(1->3)-beta-D-Gal-(1->4)-beta-D-Xyl}-L-seryl-[protein]: POLYMER:14060; formula C40H60N2O33(C14H20NO11)n, charge (-2)(-1)n; polymer of CHEBI:138444
- UDP-N-acetyl-alpha-D-galactosamine [UDP-N-acetyl-α-D-galactosamine(2−)]: CHEBI:67138; formula C17H25N3O17P2, charge -2; SMILES CC(=O)N[C@H]1[C@@H](OP(=O)([O-])OP(=O)([O-])OC[C@H]2O[C@@H](n3ccc(=O)[nH]c3=O)[C@H](O)[C@@H]2O)O[C@H](CO)[C@H](O)[C@@H]1O
- 3-O-{[beta-D-GalNAc-(1->4)-beta-D-GlcA-(1->3)](n+1)-beta-D-GalNAc-(1->4)-beta-D-GlcA-(1->3)-beta-D-Gal-(1->3)-beta-D-Gal-(1->4)-beta-D-Xyl}-L-seryl-[protein]: POLYMER:14301; formula C34H53N2O27(C14H20NO11)n+1, charge (-1)(-1)n+1; polymer of CHEBI:138445
- UDP [UDP(3−)]: CHEBI:58223; formula C9H11N2O12P2, charge -3; SMILES O=c1ccn([C@@H]2O[C@H](COP(=O)([O-])OP(=O)([O-])[O-])[C@@H](O)[C@H]2O)c(=O)[nH]1
- H(+) [hydron]: CHEBI:15378; formula H, charge 1; SMILES [H+]
Status: approved, chemically balanced.

Enzymes curated in Swiss-Prot (8 proteins, 5 organisms):
- Caenorhabditis elegans: mig-22, Chondroitin sulfate synthase mig-22 (P45895); sqv-5, Chondroitin sulfate synthase sqv-5 (Q7Z1Z1; experimental; PMID:12761549, PMID:12761550)
- Escherichia coli: kfoC, Chondroitin synthase (Q8L0V4; experimental; PMID:11943778)
- Homo sapiens (Human): CHSY3, Chondroitin sulfate synthase 3 (Q70JA7; experimental; PMID:12907687, PMID:42204168); CHSY1, Chondroitin sulfate synthase 1 (Q86X52; physiological direction left-to-right; experimental; PMID:11514575, PMID:12716890, PMID:42204168)
- Mus musculus (Mouse): Chsy3, Chondroitin sulfate synthase 3 (Q5DTK1; by similarity); Chsy1, Chondroitin sulfate synthase 1 (Q6ZQ11; physiological direction left-to-right; by similarity)
- Pasteurella multocida (strain Pm70): fcbD, Chondroitin synthase (Q9CMP0; by similarity)

Literature: PMID:11943778, PMID:10818104, PMID:3922754, PMID:11514575
